MRTO4: innate immunity interactions
Curated in InnateDB. Organism: Homo sapiens.

BMI1 physically associates with MRTO4 (physical association). coimmunoprecipitation, epithelial cell, prostate gland, PMID 24457600
RNF2 (RING1B) physically associates with MRTO4 (physical association). anti bait coimmunoprecipitation, epithelial cell, prostate gland, PMID 24457600